Curated chemical-gene interactions, Comparative Toxicogenomics Database
Organism: Carassius auratus

The compound results in decreased activity of protein:
- CAT, GSR (PMID 22444726)
- G6PD (PMID 22534063)

The compound results in increased activity of protein:
- CAT, G6PD (PMID 22444726)
- GSR (PMID 22534063)

Compound: Nickel (MeSH D009532)
